MNXR160951: Phospholipase A2 (22:6(4Z,7Z,10Z,13Z,16Z,19Z)/14:0) (phosphatidylethanolamine)

Reaction: 1-22:6(4Z,7Z,10Z,13Z,16Z,19Z)-2-lysophosphatidylethanolamine (MNXM1091658) + tetradecanoate (MNXM314) = Phosphatidylethanolamine(22:6(4Z,7Z,10Z,13Z,16Z,19Z)/14:0) (MNXM1093911) + H2O (WATER)
Not balanced or not checked.
Compounds:
- 1-22:6(4Z,7Z,10Z,13Z,16Z,19Z)-2-lysophosphatidylethanolamine (MNXM1091658; biggM:1agpe226)
- tetradecanoate (MNXM314; chebi:30807), C14H27O2, charge -1, SMILES CCCCCCCCCCCCCC(=O)[O-]
- Phosphatidylethanolamine(22:6(4Z,7Z,10Z,13Z,16Z,19Z)/14:0) (MNXM1093911; biggM:pe226n3140)
- H2O (WATER; mnx:WATER), H2O, charge 0, SMILES [H]O[H]

The same reaction in each source database:
- BiGG PLA2PE_DHA_MYRS_c (Phospholipase A2 (22:6(4Z,7Z,10Z,13Z,16Z,19Z)/14:0) (phosphatidylethanolamine)): H+ + Tetradecanoate (n-C14:0) + 1-22:6(4Z,7Z,10Z,13Z,16Z,19Z)-2-lysophosphatidylethanolamine = H2O H2O + Phosphatidylethanolamine(22:6(4Z,7Z,10Z,13Z,16Z,19Z)/14:0)
